Pathway figure: Updates in the characterization of the COX-2 pathways in human neutrophils
Paper: Characterization of prostaglandin E2 generation through the cyclooxygenase (COX)-2 pathway in human neutrophils. Mireille St-Onge, et al. Biochim Biophys Acta. ;1771(9):1235-1245. PMC2891965, F8
Automatic matches of the figure's words to Homo sapiens gene names (unchecked): LTA4H, LTA, MT-CO2

Caption: Updates in the characterization of the COX-2 pathways in human neutrophils. In response to a stimulus, membrane-esterified arachidonic acid (AA) is mobilized by type IV cytosolic phospholipase A2 (cPLA2) in a Ca2+-dependent fashion. AA can be utilized either by 5-lipoxygenase (5-LO) or by the inducible cyclooxygenase isoform (COX-2). 5-LO pathway: 5-LO, a Ca2+-dependent enzyme, catalyzes two reactions: transformation of AA into 5-hydroperoxyeicosatetranoic acid (5-HPETE), and dehydration of the latter in leukotriene (LT)A4. LTA4 is metabolized in the active metabolite LTB4 by the LTA4 hydrolase. Neutrophils also express an omega carboxylase which sequentially transforms LTB4 into less active metabolites: 20-OH- and 20-COOH-LTB4. COX-2 pathway: COX-2, which can be up-regulated in neutrophils, also catalyses two reactions by which AA is transformed into prostaglandin (PG)H2. PGH2 can then be metabolized into the active metabolite PGE2 by the microsomal PGE2 synthase (mPGES)-1, or into TXA2 by TXA2 synthase (TXA2S), both of which being constitutively-expressed in neutrophils. Thus, COX-2 expression is held to be the main limiting factor for the biosynthesis of prostanoids in these cells. Available information indicates that LTB4, PGE2 and TXA2 are the main eicosanoids produced by human neutrophils, in vitro.
